N-hydroxyhexahomomethioniate (cpd24136) in ModelSEED biochemistry

formula C11H22NO3S, charge -1, mass 249.0; SMILES CSCCCCCCCC[C@H](NO)C(=O)[O-]; InChIKey YUVSLMOWLXLZEG-JTQLQIEISA-M

Synonyms: (2S)-2-(hydroxyamino)-10-(methylsulfanyl)decanoate; N-hydroxy-L-hexahomomethionine

MetaCyc CPD-14036; ChEBI 134672

Formed in:
- NADPH + O2 + Hexahomomethionine => H2O + NADP + N-hydroxyhexahomomethioniate (rxn23327, EC 1.14.13.-)
- O2 + Hexahomomethionine + Reduced flavin <=> H2O + 2 H+ + Flavin + N-hydroxyhexahomomethioniate (rxn48507)
- O2 + Hexahomomethionine + reduced [NADPH--hemoprotein reductase] <=> H2O + 2 H+ + N-hydroxyhexahomomethioniate + oxidized [NADPH--hemoprotein reductase] (rxn49706)
Consumed in:
- NADPH + O2 + H+ + N-hydroxyhexahomomethioniate => H2O + NADP + N,N-dihydroxyhexahomomethioniate (rxn23293, EC 1.14.13.-)
- O2 + Reduced flavin + N-hydroxyhexahomomethioniate <=> H2O + H+ + Flavin + N,N-dihydroxyhexahomomethioniate (rxn48054)
- O2 + N-hydroxyhexahomomethioniate + reduced [NADPH--hemoprotein reductase] <=> H2O + H+ + N,N-dihydroxyhexahomomethioniate + oxidized [NADPH--hemoprotein reductase] (rxn49707)